NFKB/p65 ubiquitination and degradation signaling
Ubiquitin-mediated NFκB degradation pathway. Huimin Xu, et al. Cell Mol Immunol. 2015 Nov;12(6):653-655. PMC4716629, Figure 1

NFκB/p65 ubiquitination and degradation signaling. NFκB contains RHD and TAD domains. NFκB/p65 undergoes ubiquitination and degradation by the ubiquitin ligases EC2S, EC5S, PDLIM2, PPARγ or ING4. GCN5 or COMMD1 serves as a cofactor for EC2S ubiquitin ligase-mediated p65 degradation. Ubiquitin is attached to the lys-195, lys-28 or lys-62 residue on p65 in response to ubiquitin ligase. NFκB, nuclear factor κB.

Possible Homo sapiens genes, matched automatically to the figure's text: COMMD1, PDLIM2, RHD, ING4
